BRCA pathway showing the role of BRCA1 in DNA damage response and crosstalk with other biological pathways, notably the P53 pathway.Notes: Double circles indicate complex interactions involving multiple genes
An Integrative Genomics Approach for Associating GWAS Information with Triple-Negative Breast Cancer. Chindo Hicks, et al. Cancer Inform. 2013;12:1-20. PMC3565545, F9

BRCA pathway showing the role of BRCA1 in DNA damage response and crosstalk with other biological pathways, notably the P53 pathway.Notes: Double circles indicate complex interactions involving multiple genes. Genes containing SNPs are shown in red fonts.

Text mining of the figure suggests these Homo sapiens genes: ATRIP, ATR, ATM, IFNG, MDC1, STAT1, BARD1, ATF1, BACH1, BLM, PLK1, MSH2, MLH1, MSH6, RAD50, MRE11
